Organism: Homo sapiens
Source: CORUM
Cell line: HeLa cells
Purification: anti bait coimmunoprecipitation; molecular sieving; chromatography technology
Reference: PMID 8692842

Subunits (4):
- MNAT1 (MNAT1 component of CDK activating kinase): CDK-activating kinase assembly factor MAT1
- CCNH (cyclin H): Cyclin-H
- ERCC2 (ERCC excision repair 2, TFIIH core complex helicase subunit): General transcription and DNA repair factor IIH helicase subunit XPD
- CDK7 (cyclin dependent kinase 7): Cyclin-dependent kinase 7

Complex: CAK-ERCC2 complex
CAK-ERCC2 can efficiently associate with core-TFIIH to reconstitute holo-TFIIH transcription activity.
Functions: nucleus; cell cycle; regulation of DNA-binding transcription factor activity
